Targets of RME1
Saccharomyces cerevisiae S288C, Saccharomyces Genome Database

Regulator gene: YGR044C, Rme1p

Targets (14):
- YAR066W, uncharacterized protein: microarray RNA expression level
- PHO89 (YBR296C), Pho89p: microarray RNA expression level
- YGR027W-A, gag protein: microarray RNA expression level
- AIM17 (YHL021C), Aim17p: microarray RNA expression level
- SBP1 (YHL034C), Sbp1p: chromatin immunoprecipitation-chip
- CSS1 (YIL169C), Css1p: microarray RNA expression level
- CWP1 (YKL096W), Cwp1p: microarray RNA expression level
- SND2 (YLR065C), Snd2p: chromatin immunoprecipitation-chip
- SPC3 (YLR066W), signal peptidase complex subunit SPC3: chromatin immunoprecipitation-chip
- ATG2 (YNL242W), Atg2p: microarray RNA expression level
- HPF1 (YOL155C), mannoprotein: microarray RNA expression level
- RUP1 (YOR138C), Rup1p: chromatin immunoprecipitation-chip
- SFL1 (YOR140W), Sfl1p: chromatin immunoprecipitation-chip
- MBF1 (YOR298C-A), multiprotein-bridging factor 1: microarray RNA expression level
